Capsaicin
Cavia, Comparative Toxicogenomics Database, MeSH D002211

Capsaicin results in decreased activity of protein:
- EDN1 (PMID 7507780)
- KNG1 (PMID 2270140)

Capsaicin results in increased expression of protein:
- FOS (PMID 8719796)

Capsaicin affects the activity of protein:
- KNG1 (PMID 2720292)

Capsaicin affects the activity of protein alternative form:
- KNG1 (PMID 2720292)

Capsaicin results in decreased expression of protein:
- TAC1 (PMID 3106456)

Interactions in context:
- capsazepine inhibits the reaction [Capsaicin results in increased secretion of CALCA protein] (PMID 7694442)
- Ruthenium Red inhibits the reaction [Capsaicin results in increased secretion of CALCA protein] (PMID 7694442)
- Bicuculline inhibits the reaction [Capsaicin results in increased expression of FOS protein] (PMID 8719796)
- Bicuculline inhibits the reaction [Valproic Acid inhibits the reaction [Capsaicin results in increased expression of FOS protein]] (PMID 8719796)
- Dihydroergotamine inhibits the reaction [Capsaicin results in increased expression of FOS protein] (PMID 8719796)
- RPR 100893 inhibits the reaction [Capsaicin results in increased expression of FOS protein] (PMID 8719796)
- Sumatriptan inhibits the reaction [Capsaicin results in increased expression of FOS protein] (PMID 8719796)
- Valproic Acid inhibits the reaction [Capsaicin results in increased expression of FOS protein] (PMID 8719796)
- capsazepine inhibits the reaction [Capsaicin results in increased secretion of TAC1 protein] (PMID 7694442)
- Ruthenium Red inhibits the reaction [Capsaicin results in increased secretion of TAC1 protein] (PMID 7694442)

Effects on cell and tissue processes:
- Capsaicin results in increased regulation of heart rate, in Heart Atria (PMID 2851106)
